CDK11B (cyclin dependent kinase 11B)
Homo sapiens, PhosphoSitePlus regulatory sites

Protein type: Apoptosis; Cell cycle regulation; EC 2.7.11.22; KINASE; Kinase, protein; Motility/polarity/chemotaxis; Protein kinase, CMGC; Protein kinase, Ser/Thr (non-receptor)
UniProt: P21127

Modified sites with a known effect (3):
- S115 phosphorylation: KRRHRSHsAEGGKHA | function: molecular association, regulation | protein binding: 14-3-3 beta (induced); 14-3-3 theta (induced); 14-3-3 epsilon (induced); 14-3-3 gamma (induced) | PMID 15883043
- T370 phosphorylation: KHEYFREtPLPIDPS | function: molecular association, regulation; enzymatic activity, induced | process: apoptosis, altered | protein binding: CDK11A iso10 (induced) | note: T370A mutant fails to repress the transactivation of androgen receptor and to enhance the cell apoptosis | PMID 21078675
- S752 phosphorylation: QRVKRGTsPRPPEGG | function: molecular association, regulation | process: RNA splicing, induced | protein binding: CDK11B (induced) | note: promotes pre-mRNA splicing | PMID 23178491
